MNXR203670: reaction in the MetaNetX namespace

Reaction: UDP (MNXM1102128) + an N(4)-{alpha-Neu5Ac-(2->6)-beta-D-Gal-(1->4)-beta-D-GlcNAc-(1->2)-alpha-D-Man-(1->3)-[beta-D-GlcNAc-(1->3)-beta-D-Gal-(1->4)-beta-D-GlcNAc-(1->3)-beta-D-Gal-(1->4)-beta-D-GlcNAc-(1->2)-alpha-D-Man-(1->6)]-beta-D-Man-(1->4)-beta-D-GlcNAc-(1->4)-beta-D-GlcNAc}-L-asparaginyl-[protein] (MNXM1563519) = UDP-N-acetyl-alpha-D-glucosamine (MNXM1104529) + an N(4)-{alpha-Neu5Ac-(2->6)-beta-D-Gal-(1->4)-beta-D-GlcNAc-(1->2)-alpha-D-Man-(1->3)-[beta-D-Gal-(1->4)-beta-D-GlcNAc-(1->3)-beta-D-Gal-(1->4)-beta-D-GlcNAc-(1->2)-alpha-D-Man-(1->6)]-beta-D-Man-(1->4)-beta-D-GlcNAc-(1->4)-beta-D-GlcNAc}-L-asparaginyl-[protein] (MNXM1563518)
Not balanced or not checked.

The same reaction in each source database:
- Rhea 82971: an N(4)-{alpha-Neu5Ac-(2->6)-beta-D-Gal-(1->4)-beta-D-GlcNAc-(1->2)-alpha-D-Man-(1->3)-[beta-D-Gal-(1->4)-beta-D-GlcNAc-(1->3)-beta-D-Gal-(1->4)-beta-D-GlcNAc-(1->2)-alpha-D-Man-(1->6)]-beta-D-Man-(1->4)-beta-D-GlcNAc-(1->4)-beta-D-GlcNAc}-L-asparaginyl-[protein] + UDP-N-acetyl-alpha-D-glucosamine = an N(4)-{alpha-Neu5Ac-(2->6)-beta-D-Gal-(1->4)-beta-D-GlcNAc-(1->2)-alpha-D-Man-(1->3)-[beta-D-GlcNAc-(1->3)-beta-D-Gal-(1->4)-beta-D-GlcNAc-(1->3)-beta-D-Gal-(1->4)-beta-D-GlcNAc-(1->2)-alpha-D-Man-(1->6)]-beta-D-Man-(1->4)-beta-D-GlcNAc-(1->4)-beta-D-GlcNAc}-L-asparaginyl-[protein] + UDP + H(+)
